Rchy1 (ring finger and CHY zinc finger domain containing 1)
Mus musculus, UbiBrowser, known E3 ligase substrates

E3 family: RING

Substrates (1):
- Cdkn1b (cyclin dependent kinase inhibitor 1B): PMID 22199232
